Tryptophan metabolism in Escherichia coli BL21(DE3)
Subsystem of iECD_1391, a genome-scale metabolic model of Escherichia coli BL21(DE3). It holds 1 reaction and 1 gene.

1. Tryptophan transaminase (TRPTA), EC 2.6.1.27
   2-Oxoglutarate + L-Tryptophan ⇌ L-Glutamate + Indolepyruvate C11H8NO3  (cytosol)
   Genes: tyrB